Signaling events mediated by Stem cell factor receptor (c-Kit)

Organism: Homo sapiens
Source: NCI-Nature Pathway Interaction Database kitpathway

Outcomes:
- actin filament polymerization: activators (+): APS (SH2B2) {active}
- cell motility: activators (+): STAT5A (dimer) {active, form 1}
- cell motility: activators (+): STAT1 (dimer) {active, form 2}
- cell motility: activators (+): STAT3 (dimer) {active, form 5}
- positive regulation of transcription: activators (+): Erk1 (MAPK3) {active}
- megakaryocyte differentiation: activators (+): PTPRO {active, O4'-phospho-L-tyrosine}
- positive regulation of cell proliferation: activators (+): STAT5A (dimer) {active, form 1}
- positive regulation of cell proliferation: activators (+): STAT1 (dimer) {active, form 2}
- positive regulation of cell proliferation: activators (+): STAT3 (dimer) {active, form 5}
- response to radiation: activators (+): SLUG (SNAI2) {active}
- cell proliferation: activators (+): Jnk1 (MAPK8) {active, O-phospho-L-threonine at 183, O4'-phospho-L-tyrosine at 185, O-phospho-L-serine at 377}
- cell migration: inhibitors (-): MATK {active}

Steps (the source gives no order; links and order are inferred where one step's product is used by another), forming a cycle whose starting point here is arbitrary:

Step 1.
STAT1 → STAT1 {active}
Takes place in: cytoplasm
Catalysed by: Jak2 {active, O4'-phospho-L-tyrosine at 368, O4'-phospho-L-tyrosine at 426, O4'-phospho-L-tyrosine at 454, O4'-phospho-L-tyrosine at 456, O4'-phospho-L-tyrosine at 468, O4'-phospho-L-tyrosine at 485, O4'-phospho-L-tyrosine at 489, O4'-phospho-L-tyrosine at 504}
PMID: 9355737
Leads to: step 2

Step 2. Complex assembly
2 STAT1 {active} → STAT1 (dimer) {active, form 2}
Takes place in: cytoplasm
Where:
  STAT1 (dimer) {active, form 2} = complex of 2 STAT1
Leads to: step 3

Step 3. Transport
STAT1 (dimer) {active, form 2} [cytoplasm] → STAT1 (dimer) {active, form 2} [nucleus]
Leads to: step 4, step 39, step 6, cell motility, positive regulation of cell proliferation

Step 4. Gene expression
Product: KIT
Activators (+): STAT1 (dimer) {active, form 2} [nucleus] | CBP (CREBBP) {active} [nucleus]
Leads to: step 7, step 5

Step 5. Complex assembly
KIT + SCF (KITLG) [extracellular region] → SCF/KIT {active}
Inhibitors (-): SHP2 (PTPN11) {active} [cytoplasm] | Gleevec | PKC (PRRT2) {active} [cytoplasm] | SHP1 (PTPN6) {active} [cytoplasm]
Where:
  SCF/KIT {active} = complex of SCF (KITLG), KIT {O4'-phospho-L-tyrosine at 568, O4'-phospho-L-tyrosine at 570, O4'-phospho-L-tyrosine at 703, O4'-phospho-L-tyrosine at 721, O4'-phospho-L-tyrosine at 730, O4'-phospho-L-tyrosine at 936}
Leads to: step 29, step 37, step 26, step 38, step 31, step 32, step 9, step 41, step 33, step 34, step 11, step 35, step 12, step 13, step 58, step 22, step 8

Step 6. Gene expression
Product: EPOR
Takes place in: plasma membrane
Activators (+): CBP (CREBBP) {active} [nucleus] | STAT1 (dimer) {active, form 2} [nucleus]
Leads to: step 7

Step 7. Complex assembly
KIT + EPOR [plasma membrane] + EPO [extracellular region] + SCF (KITLG) [extracellular region] → SCF/KIT/EPO/EPOR {active}
Where:
  SCF/KIT/EPO/EPOR {active} = complex of SCF (KITLG), EPO, EPOR, KIT {O4'-phospho-L-tyrosine at 568, O4'-phospho-L-tyrosine at 570, O4'-phospho-L-tyrosine at 703, O4'-phospho-L-tyrosine at 721, O4'-phospho-L-tyrosine at 730, O4'-phospho-L-tyrosine at 936}
PMID: 12909618
Leads to: step 8

Step 8.
Jak2 → Jak2 {active, O4'-phospho-L-tyrosine at 368, O4'-phospho-L-tyrosine at 426, O4'-phospho-L-tyrosine at 454, O4'-phospho-L-tyrosine at 456, O4'-phospho-L-tyrosine at 468, O4'-phospho-L-tyrosine at 485, O4'-phospho-L-tyrosine at 489, O4'-phospho-L-tyrosine at 504}
Takes place in: cytoplasm
Catalysed by: SCF/KIT/EPO/EPOR {active} | SCF/KIT {active}
PMID: 8611693
Leads to: step 1, step 23

Step 9. Complex assembly
Grb2 + VAV1 + SOCS1 → GRB2/SOCS1/VAV1 {active}
Takes place in: cytoplasm
Catalysed by: SCF/KIT {active}
Where:
  GRB2/SOCS1/VAV1 {active} = complex of SOCS1, VAV1, Grb2
PMID: 1381360
Leads to: step 10

Step 10.
HRAS [plasma membrane] + GTP [cytoplasm] → GDP [cytoplasm] + HRAS {active} [plasma membrane]
Catalysed by: GRB2/SOCS1/VAV1 {active} [cytoplasm]
Leads to: step 49, step 50, step 45

Step 11.
PI3K Class2 beta polypeptide (PIK3C2B) + PI3K {form 2} → PI3K {active, form 1} + PI3K Class2 beta polypeptide (PIK3C2B) {active}
Takes place in: plasma membrane
Catalysed by: SCF/KIT {active}
Where:
  PI3K {form 2} = complex of P110-alpha (PIK3CA), PIK3R1
  PI3K {active, form 1} = complex of P110-alpha (PIK3CA), PIK3R1
PMID: 12356726
Leads to: step 17

Step 12.
p70S6K (RPS6KB1) → p70S6K (RPS6KB1) {active}
Takes place in: cytoplasm
Catalysed by: SCF/KIT {active}
PMID: 10849422
Leads to: step 16

Step 13.
GRB10 → GRB10 {active}
Takes place in: plasma membrane
Catalysed by: SCF/KIT {active}
PMID: 11809791
Leads to: step 14

Step 14.
Akt1 → Akt1 {active, O-phospho-L-threonine at 308, O-phospho-L-serine at 473, O4'-phospho-L-tyrosine at 474}
Takes place in: plasma membrane
Catalysed by: GRB10 {active} | PDK1 (PDPK1) {active, O-phospho-L-serine at 241}
PMID: 11809791
Leads to: step 19, step 20, step 21, step 15

Step 15.
p70S6K (RPS6KB1) → p70S6K (RPS6KB1) {active}
Takes place in: cytoplasm
Catalysed by: Akt1 {active, O-phospho-L-threonine at 308, O-phospho-L-serine at 473, O4'-phospho-L-tyrosine at 474} [plasma membrane]
PMID: 10849422
Leads to: step 16

Step 16.
PI3K {form 2} → PI3K {active, form 1}
Takes place in: plasma membrane
Catalysed by: p70S6K (RPS6KB1) {active} [cytoplasm]
Leads to: step 17

Step 17.
PI-4-5-P2 → PIP3
Takes place in: plasma membrane
Catalysed by: PI3K Class2 beta polypeptide (PIK3C2B) | PI3K {active, form 1}
Inhibitors (-): PTEN {active} [cytoplasm] | GAB1 {active, O4'-phospho-L-tyrosine at 259} [cytoplasm]
Leads to: step 18

Step 18.
PDK1 (PDPK1) → PDK1 (PDPK1) {active, O-phospho-L-serine at 241}
Takes place in: plasma membrane
Catalysed by: PIP3
Leads to: step 14

Step 19.
BAD → BAD {active}
Takes place in: cytoplasm
Catalysed by: Akt1 {active, O-phospho-L-threonine at 308, O-phospho-L-serine at 473, O4'-phospho-L-tyrosine at 474} [plasma membrane]
PMID: 9651683

Step 20.
FOXO3a → FOXO3a {active}
Takes place in: cytoplasm
Catalysed by: Akt1 {active, O-phospho-L-threonine at 308, O-phospho-L-serine at 473, O4'-phospho-L-tyrosine at 474} [plasma membrane]
PMID: 12691919

Step 21.
GSK3beta → GSK3beta {active}
Takes place in: cytoplasm
Catalysed by: Akt1 {active, O-phospho-L-threonine at 308, O-phospho-L-serine at 473, O4'-phospho-L-tyrosine at 474} [plasma membrane]
PMID: 15676208

Step 22.
Fer → Fer {active, O4'-phospho-L-tyrosine}
Takes place in: cytoplasm
Catalysed by: SCF/KIT {active}
PMID: 12192036
Leads to: step 23

Step 23.
STAT5A → STAT5A {active, O4'-phospho-L-tyrosine at 694}
Takes place in: cytoplasm
Catalysed by: Fer {active, O4'-phospho-L-tyrosine} | Jak2 {active, O4'-phospho-L-tyrosine at 368, O4'-phospho-L-tyrosine at 426, O4'-phospho-L-tyrosine at 454, O4'-phospho-L-tyrosine at 456, O4'-phospho-L-tyrosine at 468, O4'-phospho-L-tyrosine at 485, O4'-phospho-L-tyrosine at 489, O4'-phospho-L-tyrosine at 504}
PMID: 15504549
Leads to: step 24

Step 24. Complex assembly
2 STAT5A {active, O4'-phospho-L-tyrosine at 694} → STAT5A (dimer) {active, form 1}
Takes place in: cytoplasm
Where:
  STAT5A (dimer) {active, form 1} = complex of 2 STAT5A {O4'-phospho-L-tyrosine at 694}
Leads to: step 25

Step 25. Transport
STAT5A (dimer) {active, form 1} [cytoplasm] → STAT5A (dimer) {active, form 1} [nucleus]
Leads to: cell motility, positive regulation of cell proliferation

Step 26.
STAT3 → STAT3 {active}
Takes place in: cytoplasm
Catalysed by: SCF/KIT {active}
PMID: 11369651
Leads to: step 27

Step 27. Complex assembly
2 STAT3 {active} → STAT3 (dimer) {active, form 5}
Takes place in: cytoplasm
Where:
  STAT3 (dimer) {active, form 5} = complex of 2 STAT3
Leads to: step 28

Step 28. Transport
STAT3 (dimer) {active, form 5} [cytoplasm] → STAT3 (dimer) {active, form 5} [nucleus]
Leads to: cell motility, positive regulation of cell proliferation

Step 29.
Jnk1 (MAPK8) → Jnk1 (MAPK8) {active, O-phospho-L-threonine at 183, O4'-phospho-L-tyrosine at 185, O-phospho-L-serine at 377}
Takes place in: cytoplasm
Catalysed by: SCF/KIT {active}
PMID: 11520784
Leads to: step 30

Step 30. Transport
Jnk1 (MAPK8) {active, O-phospho-L-threonine at 183, O4'-phospho-L-tyrosine at 185, O-phospho-L-serine at 377} [cytoplasm] → Jnk1 (MAPK8) {active, O-phospho-L-threonine at 183, O4'-phospho-L-tyrosine at 185, O-phospho-L-serine at 377} [nucleus]
Leads to: cell proliferation

Step 31.
MATK → MATK {active}
Takes place in: cytoplasm
Catalysed by: SCF/KIT {active}
PMID: 9038210
Leads to: cell migration

Step 32.
PTPRO → PTPRO {active, O4'-phospho-L-tyrosine}
Takes place in: cytoplasm
Catalysed by: SCF/KIT {active}
PMID: 10397721
Leads to: megakaryocyte differentiation

Step 33.
SLUG (SNAI2) → SLUG (SNAI2) {active}
Takes place in: nucleus
Catalysed by: SCF/KIT {active}
PMID: 12149208
Leads to: response to radiation

Step 34.
APS (SH2B2) → APS (SH2B2) {active}
Takes place in: plasma membrane
Catalysed by: SCF/KIT {active}
PMID: 12444928
Leads to: actin filament polymerization

Step 35.
STAP1 → STAP1 {active}
Catalysed by: SCF/KIT {active}
PMID: 10679268
Leads to: step 36

Step 36. Complex assembly
STAP1 {active} + STAT5A (dimer)-active {active} [cytoplasm] → STAP1/STAT5A (dimer) {active}
Where:
  STAT5A (dimer)-active {active} = complex of 2 STAT5A
  STAP1/STAT5A (dimer) {active} = complex of 2 STAT5A {O4'-phospho-L-tyrosine at 694}, STAP1
PMID: 15611091

Step 37.
GAB1 → GAB1 {active}
Takes place in: cytoplasm
Catalysed by: SCF/KIT {active}

Step 38.
LNK (SH2B3) → LNK (SH2B3) {active}
Takes place in: plasma membrane
Catalysed by: SCF/KIT {active}
PMID: 11805142

Step 39. Gene expression
Product: BCL2
Activators (+): STAT1 (dimer) {active, form 2} [nucleus] | CBP (CREBBP) {active} [nucleus]
PMID: 10637471

Step 40. Complex assembly
Grb2 [cytoplasm] + SOS1 [cytoplasm] + SHC (SHC1) [cytoplasm] → SHC/Grb2/SOS1
Where:
  SHC/Grb2/SOS1 = complex of Grb2, SHC (SHC1), SOS1
Leads to: step 41

Step 41.
SHC/Grb2/SOS1 → SHC/Grb2/SOS1 {active}
Catalysed by: SCF/KIT {active}
Where:
  SHC/Grb2/SOS1 {active} = complex of Grb2, SHC (SHC1), SOS1
PMID: 10523831
Leads to: step 42

Step 42.
HRAS [plasma membrane] + GTP [cytoplasm] → GDP [cytoplasm] + HRAS {active} [plasma membrane]
Catalysed by: SHC/Grb2/SOS1 {active}
Leads to: step 49, step 50, step 45

Step 43. Complex assembly
SHC (SHC1) + GRAP2 → SHC/GRAP2 {active}
Takes place in: cytoplasm
Where:
  SHC/GRAP2 {active} = complex of SHC (SHC1), GRAP2
PMID: 9872323
Leads to: step 44

Step 44.
HRAS [plasma membrane] + GTP [cytoplasm] → GDP [cytoplasm] + HRAS {active} [plasma membrane]
Catalysed by: SHC/GRAP2 {active} [cytoplasm]
PMID: 9872323
Leads to: step 49, step 50, step 45

Step 45.
RAF1 → RAF1 {active, O-phospho-L-threonine at 268, O-phospho-L-serine at 621}
Takes place in: cytoplasm
Catalysed by: HRAS {active} [plasma membrane]
Leads to: step 46

Step 46.
MEK2 (MAP2K2) + MEK1 (MAP2K1) → MEK1 (MAP2K1) {active, O-phospho-L-serine at 218, O-phospho-L-serine at 222, O-phospho-L-threonine at 286, O-phospho-L-threonine at 292, O-phospho-L-threonine at 386} + MEK2 (MAP2K2) {active}
Takes place in: cytoplasm
Catalysed by: RAF1 {active, O-phospho-L-threonine at 268, O-phospho-L-serine at 621}
Leads to: step 47

Step 47.
Erk1 (MAPK3) → Erk1 (MAPK3) {active}
Takes place in: cytoplasm
Catalysed by: MEK1 (MAP2K1) {active, O-phospho-L-serine at 218, O-phospho-L-serine at 222, O-phospho-L-threonine at 286, O-phospho-L-threonine at 292, O-phospho-L-threonine at 386} | MEK2 (MAP2K2) {active}
Leads to: step 48

Step 48. Transport
Erk1 (MAPK3) {active} [cytoplasm] → Erk1 (MAPK3) {active} [nucleus]
Leads to: positive regulation of transcription

Step 49. Complex assembly
SPRED1 + HRAS {active} [plasma membrane] → HRAS/SPRED1 {active}
Where:
  HRAS/SPRED1 {active} = complex of SPRED1, HRAS
PMID: 15465815

Step 50. Complex assembly
SPRED2 + HRAS {active} [plasma membrane] → HRAS/SPRED2 {active}
Where:
  HRAS/SPRED2 {active} = complex of HRAS, SPRED2

Step 51.
CRKL → CRKL {active}
Takes place in: cytoplasm
Catalysed by: GAB1 {active, O4'-phospho-L-tyrosine at 259}
Leads to: step 54, step 52

Step 52. Complex assembly
Cbl {active} + CRKL {active} → CBL/CRKL {active}
Takes place in: cytoplasm
Where:
  CBL/CRKL {active} = complex of CRKL, Cbl
Leads to: step 53

Step 53. Complex assembly
Grb2 + CBL/CRKL {active} → CBL/CRKL/GRB2 {active}
Takes place in: cytoplasm
Where:
  CBL/CRKL/GRB2 {active} = complex of CRKL, Cbl, Grb2
PMID: 8950973

Step 54.
HPK1 (MAP4K1) → HPK1 (MAP4K1) {active}
Takes place in: cytoplasm
Catalysed by: CRKL {active}

Step 55. Transport
p70S6K (RPS6KB1) [cytoplasm] → p70S6K (RPS6KB1) [nucleus]
Leads to: step 56

Step 56.
MITF + p70S6K (RPS6KB1) → MITF {active, O-phospho-L-serine at 409}
Takes place in: nucleus
PMID: 10673502

Step 57. Complex assembly
TEC + p62DOK (DOK1) + Lyn → LYN/TEC/p62DOK [plasma membrane]
Where:
  LYN/TEC/p62DOK = complex of Lyn, TEC, p62DOK (DOK1)
PMID: 11071635
Leads to: step 58

Step 58.
LYN/TEC/p62DOK → LYN/TEC/p62DOK {active}
Takes place in: plasma membrane
Catalysed by: SCF/KIT {active}
Where:
  LYN/TEC/p62DOK {active} = complex of p62DOK (DOK1) {O4'-phospho-L-tyrosine}, TEC {O4'-phospho-L-tyrosine at 206}, Lyn {O4'-phospho-L-tyrosine at 397}
PMID: 11071635, 9528781

Genes (53): AKT1, BAD, BCL2, CBL, CREBBP, CRKL, DOK1, EPO, EPOR, FER, FOXO3, GAB1, GRAP2, GRB10, GRB2, GSK3B, HRAS, JAK2, KIT, KITLG, LYN, MAP2K1, MAP2K2, MAP4K1, MAPK3, MAPK8, MATK, MITF, PDPK1, PIK3C2B, PIK3CA, PIK3R1, PRRT2, PTEN, PTPN11, PTPN6, PTPRO, RAF1, RPS6KB1, SH2B2, SH2B3, SHC1, SNAI2, SOCS1, SOS1, SPRED1, SPRED2, STAP1, STAT1, STAT3, STAT5A, TEC, VAV1